MicroRNAs in non-alcoholic fatty liver disease: Progress and perspectives
MicroRNAs in non-alcoholic fatty liver disease: Progress and perspectives. Mette Yde Hochreuter, et al. Mol Metab. 2022 Nov;65:101581. PMC9464960, F3

miR-122 in NAFLD/NASH. Expression levels of miR-122 were found to increase during early NAFLD development but decline with progression towards NASH and cirrhosis. miR-122 expression is controlled by pathways involving the transcription factors RORA and C/EBPα and the pro-fibrogenic factors TGF-β and NEAT1. Data regarding the role of miR-122 in early NAFLD are conflicting: miR-122 was shown to target both positive (AGPAT1 and DGAT1) and negative (SIRT1, HCBP6, YY1 and Insig1) regulators/effectors of lipogenesis and to affect hepatic lipid metabolic pathways (cholesterol synthesis, VLDL export and fatty acid (FA) oxidation) in both a pro- (lower part of figure) and anti-steatotic (upper left part of figure) direction. miR-122 was found to contribute to maintaining insulin sensitivity by targeting PTP1B, a negative regulator of insulin signalling. Loss of miR-122 has been implicated in fibrosis development by de-repression of the targets FN1 (a fibrosis constituent) and SRF and KLF6 (pro-fibrogenic transcription factors), P4HA1 (a collagen maturation enzyme) and GLS/SLC1A5 (effectors in the glutaminolytic pathway, a process progressively deregulated with NASH fibrosis). miR-122 was shown to protect against hepatic inflammation by targeting RELB, a member of the NF-κB family of transcription factors. Finally, miR-122 was found to target CIDEC, a factor associated with NAFLD to NASH progression. Grey arrows: Regulation of upstream factors found to control miR-122 expression in NAFLD/NASH. Blue/red arrows: Increased or decreased activities in pathways/processes as a result of miR-122 actions, leading to favourable (blue) or unfavourable (red) effects on liver metabolic function. Note that the downregulation of miR-122 levels with NAFLD progression leads to opposite effects of those illustrated.

Candidate Homo sapiens genes, from OCR of the figure and alias matching: AGPAT1, DGAT1, YY1, SIRT1, CIDEC, RORA, NEAT1, GLS, SLC1A5, SRF, RELB, P4HA1, KLF6, FN1, INSIG1
Candidate Mus musculus genes, from OCR of the figure and alias matching: Agpat1, Dgat1, Yy1, fa, Sirt1, Cidec, Rora, Neat1, Gls, Slc1a5, Srf, Relb, P4ha1, Klf6, Fn1, Insig1
